A biochemical reaction

[Equation]
(3R)-3-[(Carboxylmethyl)amino]fatty acid + Acyl-carrier protein <=> trans-2,3-Dehydroacyl-[acyl-carrier protein] + Glycine + H2O

[Compounds]
  H2O (C00001, H2O)
  Glycine (C00037, C2H5NO2)
  Acyl-carrier protein (C00229, HSR)
  trans-2,3-Dehydroacyl-[acyl-carrier protein] (C00693, C3H2OSR2)
  (3R)-3-[(Carboxylmethyl)amino]fatty acid (C22516, C5H8NO4R)

This reaction is (3R)-3-[(carboxylmethyl)amino]fatty acid glycine-lyase ((2E)-unsaturated fatty acyl-[acyl-carrier protein]-forming).
KEGG reaction R13038

[Enzymes]
  (3R)-3-[(carboxylmethyl)amino]fatty acid synthase (EC 4.3.2.11)

[Orthologs]
  (3R)-3-[(carboxylmethyl)amino]fatty acid synthase (scoD, mmaD, K26055)

[References]
  Harris NC et al. Biosynthesis of isonitrile lipopeptides by conserved nonribosomal peptide synthetase gene clusters in Actinobacteria. Proc Natl Acad Sci U S A 114:7025-7030 (2017) PMID:28634299
